Possible Homo sapiens genes, matched automatically to the figure's text: C3, FH, CFI, CFH

Caption: Black and blue arrows indicate triggering of complement cascades by autoantibodies or damaged self-tissue; green arrows, deposition of C3b on a target sets in motion the powerful amplification loop of the alternative pathway; red arrows, effector activities of complement are generated by C3b deposition and C3a release and the downstream mediators C5b-9 and C5a. Regulation of feedback loop of alternative pathway on the placental trophoblasts (or endothelial cells) occurs through limited proteolytic cleavage of C3b to generate iC3b. This reaction is carried out by a serine protease, factor I (FI), along with membrane cofactor protein (MCP) or CFH (FH). Because SLE and APS are characterized by autoantibodies that trigger the classical pathway, defective regulation of C4b (a component of the classical pathway C3 convertase) by MCP is also likely to influence the severity of tissue injury and risk for preeclampsia. If regulators such as MCP, CFI (FI), or CFH (FH) are dysfunctional, excessive complement activation occurs. This may result in placental damage, thrombobosis and release of antiangiogenic factors, culminating in preeclampsia.
Paper: Mutations in Complement Regulatory Proteins Predispose to Preeclampsia: A Genetic Analysis of the PROMISSE Cohort. Jane E. Salmon, et al. PLoS Med. 2011 Mar;8(3):e1001013. PMC3062534, F1
Pathway figure: Mutations in Complement Regulatory Proteins Predispose to Preeclampsia: A Genetic Analysis of the PROMISSE Cohort
